glutaryl-CoA degradation
Source: HumanCyc, through Pathway Commons. Organism: Homo sapiens.
Pathway Commons derived these pairs by rule from the database's reactions. Any PMIDs belong to those reactions, and may not test the pair.

Relations between its molecules:
- sodium(1+) affects ACAT1 [PMID 17371050].
- potassium(1+) affects ACAT1 [PMID 5725512, 8487503, 17371050].
- ACAT1 catalyses a step that precedes the step catalysed by ACAT2 [PMID 5725512, 15733928, 17371050].
- ACAT2 catalyses a step that precedes the step catalysed by ACAT1 [PMID 5725512, 15733928, 17371050].
- GCDH catalyses a step that precedes the step catalysed by ECHS1 [PMID 7558027, 9073515, 11705404].
- acetoacetyl-CoA(4-) is consumed under control of ACAT1 [PMID 3709573, 17371050]; ACAT2 [PMID 15733928].
- coenzyme A(4-) is consumed under control of ACAT1 [PMID 676035, 3709573, 5725512, 8584017, 17371050]; ACAT2 [PMID 8584017, 15733928].
- acetyl-CoA(4-) is consumed under control of ACAT1 [PMID 676035, 17371050, 20167786, 34289383]; ACAT2 [PMID 7911016, 9380443, 11108725, 15733928].
- crotonoyl-CoA(4-) is consumed under control of ECHS1 [PMID 7558027, 9073515, 13295248].
- trans-4-carboxybut-2-enoyl-CoA(5-) is consumed under control of GCDH [PMID 11705404].
- glutaryl-CoA(5-) is consumed under control of GCDH [PMID 11705404, 15274622, 18775954].
- acetoacetyl-CoA(4-) is used to produce acetyl-CoA(4-) [PMID 3709573].
- coenzyme A(4-) is used to produce acetyl-CoA(4-) [PMID 238571, 676035, 1121274, 1127438, 1358203, 1371749 and 117 more].
- acetyl-CoA(4-) is used to produce acetoacetyl-CoA(4-) [PMID 3709573, 7911016, 9380443, 11108725]; coenzyme A(4-) [PMID 34392, 676035, 1121274, 1127438, 1339386, 1358203 and 233 more].
- (S)-3-hydroxybutanoyl-CoA(4-) is used to produce acetoacetyl-CoA(4-).
- crotonoyl-CoA(4-) is used to produce (S)-3-hydroxybutanoyl-CoA(4-).
- trans-4-carboxybut-2-enoyl-CoA(5-) is used to produce crotonoyl-CoA(4-).
- glutaryl-CoA(5-) is used to produce trans-4-carboxybut-2-enoyl-CoA(5-).
- ACAT1 controls production of acetoacetyl-CoA(4-) [PMID 17371050]; coenzyme A(4-) [PMID 676035, 17371050, 20167786, 34289383]; acetyl-CoA(4-) [PMID 676035, 3709573, 5725512, 17371050].
- ACAT2 controls production of acetoacetyl-CoA(4-), coenzyme A(4-) [PMID 7911016, 9380443, 11108725, 15733928]; acetyl-CoA(4-) [PMID 15733928].
- ECHS1 controls production of (S)-3-hydroxybutanoyl-CoA(4-).
- GCDH controls production of crotonoyl-CoA(4-) [PMID 11705404, 15274622, 18775954]; trans-4-carboxybut-2-enoyl-CoA(5-) [PMID 11705404].
- acetoacetyl-CoA(4-) reacts with coenzyme A(4-) [PMID 3709573].

Genes (4): ACAT1, ACAT2, ECHS1, GCDH
Small molecules (9): (S)-3-hydroxybutanoyl-CoA(4-); acetoacetyl-CoA(4-); acetyl-CoA(4-); coenzyme A(4-); crotonoyl-CoA(4-); glutaryl-CoA(5-); potassium(1+); sodium(1+); trans-4-carboxybut-2-enoyl-CoA(5-)